Organism: Rickettsia rickettsii (strain Sheila Smith)

Sub-pathway: protein N(6)-(lipoyl)lysine from octanoyl-[acyl-carrier-protein]
Step 1 of 2: Octanoyltransferase, gene lipB (A1G_07450), UniProt A8GU54, EC 2.3.1.181
  octanoyl-[ACP] + L-lysyl-[protein] = N(6)-octanoyl-L-lysyl-[protein] + holo-[ACP] + H(+) [RHEA:17665]
  Location: Cytoplasm
  Function: Catalyzes the transfer of endogenously produced octanoic acid from octanoyl-acyl-carrier-protein onto the lipoyl domains of lipoate-dependent enzymes. Lipoyl-ACP can also act as a substrate although octanoyl-ACP is likely to be the physiological substrate.
  Evidence for the pathway: by sequence model
Step 2 of 2: Lipoyl synthase, gene lipA (A1G_06300), UniProt A8GTI8, EC 2.8.1.8
  [[Fe-S] cluster scaffold protein carrying a second [4Fe-4S](2+) cluster] + N(6)-octanoyl-L-lysyl-[protein] + 2 oxidized [2Fe-2S]-[ferredoxin] + 2 S-adenosyl-L-methionine + 4 H(+) = [[Fe-S] cluster scaffold protein] + N(6)-[(R)-dihydrolipoyl]-L-lysyl-[protein] + 4 Fe(3+) + 2 hydrogen sulfide + 2 5'-deoxyadenosine + 2 L-methionine + 2 reduced [2Fe-2S]-[ferredoxin] [RHEA:16585]
  Cofactors: [4Fe-4S] cluster
  Location: Cytoplasm
  Function: Catalyzes the radical-mediated insertion of two sulfur atoms into the C-6 and C-8 positions of the octanoyl moiety bound to the lipoyl domains of lipoate-dependent enzymes, thereby converting the octanoylated domains into lipoylated derivatives.
  Evidence for the pathway: by sequence model

Pathway: protein lipoylation via endogenous pathway (protein modification) in Rickettsia rickettsii (strain Sheila Smith).
